MNXR203419: reaction in the MetaNetX namespace

Reaction: triacontanoyl-CoA (MNXM146237) + 2 H(+) (MNXM1) + 2 NADPH (MNXM738702) = 2 NADP(+) (MNXM5) + CoA (MNXM727276) + triacontan-1-ol (MNXM87692)
Mass and charge balanced.
Compounds:
- triacontanoyl-CoA (MNXM146237; chebi:76386), C51H90N7O17P3S, charge -4, SMILES CCCCCCCCCCCCCCCCCCCCCCCCCCCCCC(=O)SCCNC(=O)CCNC(=O)[C@H](O)C(C)(C)COP(=O)([O-])OP(=O)([O-])OC[C@H]1O[C@@H](N2C=NC3=C2N=CN=C3N)[C@H](O)[C@@H]1OP(=O)([O-])[O-]
- H(+) (MNXM1; mnx:PROTON), H, charge 1, SMILES [H+]
- NADPH (MNXM738702; chebi:57783), C21H26N7O17P3, charge -4, SMILES NC(=O)C1=CN([C@@H]2O[C@H](COP(=O)([O-])OP(=O)([O-])OC[C@H]3O[C@@H](N4C=NC5=C4N=CN=C5N)[C@H](OP(=O)([O-])[O-])[C@@H]3O)[C@@H](O)[C@H]2O)C=CC1
- NADP(+) (MNXM5; chebi:58349), C21H25N7O17P3, charge -3, SMILES NC(=O)C1=CC=C[N+]([C@@H]2O[C@H](COP(=O)([O-])OP(=O)([O-])OC[C@H]3O[C@@H](N4C=NC5=C4N=CN=C5N)[C@H](OP(=O)([O-])[O-])[C@@H]3O)[C@@H](O)[C@H]2O)=C1
- CoA (MNXM727276; chebi:57287), C21H32N7O16P3S, charge -4, SMILES CC(C)(COP(=O)([O-])OP(=O)([O-])OC[C@H]1O[C@@H](N2C=NC3=C2N=CN=C3N)[C@H](O)[C@@H]1OP(=O)([O-])[O-])[C@@H](O)C(=O)NCCC(=O)NCCS
- triacontan-1-ol (MNXM87692; chebi:28409), C30H62O, charge 0, SMILES CCCCCCCCCCCCCCCCCCCCCCCCCCCCCCO

The same reaction in each source database:
- Rhea 81747: triacontanoyl-CoA + 2 NADPH + 2 H(+) = triacontan-1-ol + 2 NADP(+) + CoA
